Organism: Homo sapiens

Complexes listed under this subunit:
[this subunit] x2 [PDB; PDB:3kbx, PDB:1b53, PDB:5cor, PDB:2x6g, PDB:5d65, PDB:1b50, PDB:2x69, PDB:4ra8]

Subunit: CCL3